# TEM1 regulon

Organism: Arabidopsis thaliana
Source: ATRM (Arabidopsis Transcriptional Regulatory Map)

Repressed targets (1):
- FT (AT1G65480), PEBP (phosphatidylethanolamine-binding protein) family protein: PMID 19695946

Regulator gene: AT1G25560, AP2/B3 transcription factor family protein
